Relations of Homo sapiens GALNT13 in Comparative Toxicogenomics Database, through Pathway Commons
Gene-to-gene relations here were derived automatically, often by joining two papers through a shared chemical. They need not mean that one gene acts on the other.

GALNT13 has its expression controlled by NOG [PMID 27188386].
GALNT13 is affected by 2-methylcholine [PMID 21179406]; N-Nitrosopyrrolidine [PMID 32234424]; O-methyleugenol [PMID 32234424]; aflatoxin B1 [PMID 27153756]; aristolochic acid A [PMID 33212167]; benzo[a]pyrene [PMID 27901495]; bisphenol A [PMID 31601247]; butanal [PMID 26079696]; cadmium atom [PMID 35301059]; carbamazepine [PMID 25979313]; copper(II) sulfate [PMID 19549813]; dorsomorphin [PMID 27188386]; lead(0) [PMID 28903495]; microcystin RR [PMID 19111056]; potassium chromate [PMID 22714537]; silicon dioxide [PMID 25895662]; sunitinib [PMID 31533062]; temozolomide [PMID 31758290]; triclosan [PMID 30510588]; valproic acid [PMID 23179753, 26272509, 27188386, 29154799].